Reaction: diphosphate + 4-coumaroyl-CoA + AMP = 4-coumarate + ATP + CoA
Mass and charge balanced.
Compounds:
- diphosphate (MNXM11; chebi:33019), HO7P2, charge -3, SMILES [H]OP(=O)([O-])OP(=O)([O-])[O-]
- 4-coumaroyl-CoA (MNXM1363815; chebi:57355), C30H38N7O18P3S, charge -4, SMILES CC(C)(COP(=O)([O-])OP(=O)([O-])OC[C@H]1O[C@@H](N2C=NC3=C2N=CN=C3N)[C@H](O)[C@@H]1OP(=O)([O-])[O-])[C@@H](O)C(=O)NCCC(=O)NCCSC(=O)C=CC1=CC=C(O)C=C1
- AMP (MNXM728294; chebi:456215), C10H12N5O7P, charge -2, SMILES NC1=NC=NC2=C1N=CN2[C@@H]1O[C@H](COP(=O)([O-])[O-])[C@@H](O)[C@H]1O
- 4-coumarate (MNXM1370020; chebi:32373), C9H7O3, charge -1, SMILES O=C([O-])C=CC1=CC=C(O)C=C1
- ATP (MNXM3; chebi:30616), C10H12N5O13P3, charge -4, SMILES NC1=NC=NC2=C1N=CN2[C@@H]1O[C@H](COP(=O)([O-])OP(=O)([O-])OP(=O)([O-])[O-])[C@@H](O)[C@H]1O
- CoA (MNXM727276; chebi:57287), C21H32N7O16P3S, charge -4, SMILES CC(C)(COP(=O)([O-])OP(=O)([O-])OC[C@H]1O[C@@H](N2C=NC3=C2N=CN=C3N)[C@H](O)[C@@H]1OP(=O)([O-])[O-])[C@@H](O)C(=O)NCCC(=O)NCCS

The same reaction in each source database:
- SABIO-RK: ATP + Coenzyme A + 4-Coumarate = Diphosphate + AMP + 4-Coumaroyl-CoA

Names: 4-coumarate--CoA ligase
EC numbers: 6.2.1.12 (4-coumarate--CoA ligase)
Source identifiers: SABIO-RK 1761
MetaNetX MNXR198592
